Possible Homo sapiens genes, matched automatically to the figure's text: GC, AKT1, HP

Caption: Regulation of GCR signaling by miRNAs in BCa progression and therapy response. The GCR axis plays a dual role in BCa, modulating survival, proliferation, and sensitivity to glucocorticoid therapy. miR-144 is repressed by the lncRNA Sweet-P, and miR-133b targets components of the PI3K/AKT pathway, contributing to therapy resistance and increased cell survival. Conversely, when coadministered with glucocorticoid therapy, miR-203 promotes apoptosis. GCR overexpression leads to oncogenic activation via NF-κB, enhancing migration, metastasis, and EMT. These interactions illustrate the potential of miRNAs to modulate glucocorticoid-based treatment efficacy and tumor aggressiveness. Solid straight black arrows indicate activation, dashed black arrow represents indirect inactivation, up red arrows indicate increased expression. Figure created with BioRender.com (accessed on 1 May 2025)
Paper: Nuclear Receptors in Bladder Cancer: Insights into miRNA-Mediated Regulation and Potential Therapeutic Implications. José Javier Flores-Estrada, et al. Int J Mol Sci. 2025 Aug;26(15). PMC12347959, F6
Pathway figure: GCR signaling by miRNAs in BCa progression and therapy response
